Regulog: GlcR - Bifidobacteriaceae
Species: Bifidobacteriaceae
Database: RegPrecise 3
Biological process: Glucose utilization
Regulator family: BglG
Regulator type: Transcription factor
Genomes: Bifidobacterium longum NCC2705 (2 genes); Bifidobacterium adolescentis ATCC 15703 (2 genes); Bifidobacterium longum subsp. infantis ATCC 15697 (2 genes); Bifidobacterium bifidum NCIMB 41171 (2 genes); Bifidobacterium dentium Bd1 (1 genes); Bifidobacterium breve DSM 20213 (2 genes); Bifidobacterium angulatum DSM 20098 (2 genes)
Most common sites: AGGGTTGCTACTC-(7)-GAGGCAAGACCTG, CAGGTCTTGCCTC-(5)-GAGTAACAACCCT, AGGGTTGCAAGTC-(10)-GACGCAAGACCTG, AGGGTTGCAAGTC-(5)-GACGCAAGACCTG, AGGGTTGCTAGTC-(8)-GACGCAAGACCTG, AGGGTTGCTAGTC-(6)-GACGCAAGACCTG

Regulated gene orthologs, most conserved first:
- ptsG (PTS system, glucose-specific IIABC component): 7 of 7 genomes (BL1632, BAD_0366, Blon_2183, BbifN4_010100008007, BDP_0482, BIFBRE_00327, BIFANG_00763)
- glcR (Glucose utilization antiterminator, BglG family): 6 of 7 genomes (BL1633, BAD_0367, Blon_2182, BbifN4_010100008012, BIFBRE_00328, BIFANG_00764)
